perfluoroundecanoic acid
Rattus norvegicus, Comparative Toxicogenomics Database, MeSH C586085

Perfluoroundecanoic acid results in decreased expression of mRNA:
- Cyp11a1, Cyp17a1, Dhh, Fshb, Fshr, Hsd11b1, Hsd17b3, Hsd3b1, Insl3, Lhb, Lhcgr, Nr5a1, Scarb1, Sod1, Sod2, Star (PMID 33549592)
- Fdft1, Hadha (PMID 22071372)

Perfluoroundecanoic acid results in decreased expression of protein:
- Bcl2, Cyp11a1, Cyp17a1, Dhh, Fshr, Hsd11b1, Hsd17b3, Hsd3b1, Insl3, Lhcgr, Map1lc3a, Nr5a1, Scarb1, Sod1, Sod2, Sqstm1, Star (PMID 33549592)

Perfluoroundecanoic acid results in increased expression of mRNA:
- Hadhb, Hhex, Pax8 (PMID 22071372)
- Bax, Gnrhr (PMID 33549592)
- Tshb (PMID 33182161)

Perfluoroundecanoic acid results in decreased phosphorylation of protein:
- Akt1, Akt2, Mtor (PMID 33549592)
- Mapk1, Mapk3 (PMID 35143807)

Perfluoroundecanoic acid results in increased expression of protein:
- Bax, Becn1, Map1lc3b (PMID 33549592)

Perfluoroundecanoic acid results in decreased secretion of protein:
- Fshb, Lhb (PMID 33549592)

Perfluoroundecanoic acid results in decreased activity of protein:
- Hsd3b1 (PMID 36122607)
- Srd5a1 (PMID 38574835)

Perfluoroundecanoic acid affects the expression of mRNA:
- Apoa4 (PMID 22071372)

Interactions in context:
- perfluoroundecanoic acid inhibits the reaction [SLCO1A1 protein results in increased import of estradiol-17 beta-glucuronide] (PMID 19915082)

Effects on cell and tissue processes:
- perfluoroundecanoic acid results in increased acyl-CoA oxidase activity, in Liver, Peroxisomes (PMID 8831811)
- 2,3-dioxo-6-nitro-7-sulfamoylbenzo(f)quinoxaline inhibits the reaction [perfluoroundecanoic acid results in decreased cell growth], in Cerebellum, Neurons, Cells, Cultured (PMID 30144469)
- perfluoroundecanoic acid results in decreased cell growth, in Cerebellum, Neurons, Cells, Cultured (PMID 30144469)
- perfluoroundecanoic acid inhibits the reaction [Triiodothyronine results in increased cell population proliferation], in Pituitary Gland, Cell Line (PMID 23539207)
- perfluoroundecanoic acid results in decreased cell population proliferation, in Pituitary Gland, Cell Line (PMID 23539207)
- perfluoroundecanoic acid affects Leydig cell differentiation, in Leydig Cells (PMID 35143807)
- perfluoroundecanoic acid results in decreased Leydig cell differentiation, in Leydig Cells (PMID 33549592)
- perfluoroundecanoic acid results in increased lipid oxidation, in Testis (PMID 33549592)
- [perfluoroundecanoic acid results in increased lipid oxidation] which results in increased abundance of Malondialdehyde, in Testis (PMID 33549592)
- perfluoroundecanoic acid results in increased negative regulation of ERK1 and ERK2 cascade, in Testis (PMID 33549592)
- perfluoroundecanoic acid results in increased negative regulation of testosterone secretion, in Serum (PMID 33549592)
- perfluoroundecanoic acid results in increased positive regulation of autophagy, in Testis (PMID 33549592)
- perfluoroundecanoic acid affects regulation of organ growth, in Epididymis (PMID 33549592)
- perfluoroundecanoic acid affects regulation of organ growth, in Testis (PMID 33549592)
- perfluoroundecanoic acid results in decreased spermatogenesis, in Epididymis (PMID 33549592)
- perfluoroundecanoic acid affects testosterone biosynthetic process, in Serum (PMID 35143807)
- [perfluoroundecanoic acid affects testosterone biosynthetic process] which results in increased abundance of Testosterone, in Serum (PMID 35143807)
- perfluoroundecanoic acid affects testosterone secretion, in Leydig Cells, Cells, Cultured (PMID 35143807)
- [perfluoroundecanoic acid affects testosterone secretion] which results in decreased secretion of Testosterone, in Leydig Cells, Cells, Cultured (PMID 35143807)
- perfluoroundecanoic acid results in decreased triglyceride homeostasis, in Testis (PMID 33549592)
- [perfluoroundecanoic acid results in decreased triglyceride homeostasis] which results in increased abundance of Triglycerides, in Testis (PMID 33549592)
